Organism: Homo sapiens

Regulation collected from pathway and interaction resources:
AR (Androgen receptor) regulates transcription of [this gene product] [HTRIdb; PMID 20610535]
FOXP3 (Forkhead box protein P3) regulates transcription of [this gene product] [HTRIdb; PMID 20554955]
hsa-miR-15a-5p targets the mRNA of [this gene product] [miRecords; PMID 18362358]
hsa-miR-16 targets the mRNA of [this gene product] [miRecords; PMID 18362358]
Binding partners, no direction known: RPA1 [HINT, IntAct; PMID 24126761, 28534480]

Intercellular roles and location: intracellular

Target: PRIMPOL
Identifier: Q96LW4
Protein name: DNA-directed primase/polymerase protein